Deep Sequencing the MicroRNA Transcriptome in Colorectal Cancer
Deep Sequencing the MicroRNA Transcriptome in Colorectal Cancer. Kristina Schee, et al. PLoS One. 2013;8(6):e66165. PMC3688869, F5

Pathway analysis results for the target genes of the five most highly expressed miRNAs in the colorectal cancer pathway. The illustration was taken from the KEGG database and the miRNAs were added in blue font to indicate the targets regulated by these miRNAs.

Candidate Homo sapiens genes, from OCR of the figure and alias matching: DCC, SMAD2, APC, MSH2, MIR21, BAD, CASP9, CASP3, HLA-DRB1, BAX
